Curated chemical-gene interactions, Comparative Toxicogenomics Database
Organism: Rattus norvegicus

The compound results in increased expression of mRNA:
- Atp1a2, Cyp26a1, Fgfbp3, Lhx1, Lrrc75a, Msmo1, Ndnf, Ngfr, Rasd1, Sc5d, Scube1 (PMID 28970091)
- Aqp1, Cd34, Cd36, Esrra, Jag1, Pln (PMID 33049508)
- Cyp1a1, Cyp1a2 (PMID 30458266)

The compound results in increased expression of protein:
- Cyp1a1, Cyp1a2, Cyp2b1, Cyp2b2, Cyp2e1 (PMID 29923317)
- Cd34, Cd36, Esrra, Jag1 (PMID 33049508)
- Bax (PMID 32735800)

The compound results in decreased expression of protein:
- Eif2ak2, Tfrc (PMID 33049508)
- Bcl2 (PMID 32735800)

The compound results in decreased expression of mRNA:
- Eif2ak2, Hamp, Tfrc (PMID 33049508)

The compound results in increased activity of protein:
- Cat (PMID 29923317)
- Cyp1a1 (PMID 30458266)

The compound results in increased cleavage of protein:
- Casp3 (PMID 32735800)

The compound results in decreased activity of protein:
- Gsr (PMID 32735800)

Interactions in context:
- the compound binds to and results in decreased activity of NR1I3 protein (PMID 29420809)

Effects on cell and tissue processes:
- the compound results in increased cellular response to DNA damage stimulus, in Kidney (PMID 32735800)
- the compound affects chloride ion homeostasis, in Serum (PMID 32735800)
- [the compound affects chloride ion homeostasis] which results in decreased abundance of Chlorides, in Serum (PMID 32735800)
- the compound affects creatinine metabolic process, in Serum (PMID 32735800)
- [the compound affects creatinine metabolic process] which results in increased abundance of Creatine, in Serum (PMID 32735800)
- the compound affects embryonic morphogenesis, in Embryonic Structures, Neural Tube (PMID 28970091)
- the compound results in increased estrogen metabolic process, in Placenta (PMID 33049508)
- [the compound results in increased estrogen metabolic process] which results in decreased abundance of Estradiol, in Placenta (PMID 33049508)
- the compound results in decreased glutathione biosynthetic process, in Liver (PMID 29923317)
- the compound affects glutathione metabolic process, in Kidney (PMID 32735800)
- [the compound affects glutathione metabolic process] which results in decreased abundance of Glutathione, in Kidney (PMID 32735800)
- [the compound affects glutathione metabolic process] which results in increased abundance of Glutathione Disulfide, in Kidney (PMID 32735800)
- the compound results in increased glutathione peroxidase activity, in Liver (PMID 29923317)
- the compound results in increased glutathione peroxidase activity, in Kidney (PMID 32735800)
- the compound results in decreased glutathione transferase activity, in Testis (PMID 29923317)
- the compound results in increased glutathione transferase activity, in Liver (PMID 29923317)
- the compound results in increased glutathione transferase activity, in Kidney (PMID 29923317)
- the compound results in decreased iron ion homeostasis, in Placenta (PMID 33049508)
- [the compound results in decreased iron ion homeostasis] which results in increased abundance of Ferrous Compounds, in Placenta (PMID 33049508)
- the compound results in increased leukocyte migration involved in inflammatory response, in Kidney (PMID 32735800)
- the compound affects lipid catabolic process, in Kidney (PMID 32735800)
- [the compound affects lipid catabolic process] which results in increased abundance of Malondialdehyde, in Kidney (PMID 32735800)
- the compound results in decreased male genitalia morphogenesis, in Genitalia, Male (PMID 33049508)
- the compound results in increased NADPH-hemoprotein reductase activity, in Liver (PMID 29923317)
- the compound results in decreased placenta development, in Placenta (PMID 33049508)
- the compound results in increased positive regulation of fibroblast proliferation, in Placenta, Blood Vessels (PMID 33049508)
- the compound results in increased positive regulation of organ growth, in Placenta (PMID 33049508)
- the compound affects potassium ion homeostasis, in Serum (PMID 32735800)
- [the compound affects potassium ion homeostasis] which results in increased abundance of Potassium, in Serum (PMID 32735800)
- the compound results in increased protein oxidation, in Kidney (PMID 32735800)
- the compound affects sodium ion homeostasis, in Serum (PMID 32735800)
- [the compound affects sodium ion homeostasis] which results in decreased abundance of Sodium, in Serum (PMID 32735800)
- the compound affects somite development, in Embryo, Mammalian, Embryonic Structures (PMID 28970091)
- the compound results in decreased spermatogenesis, in Epididymis (PMID 29923317)
- the compound results in increased superoxide dismutase activity, in Liver (PMID 29923317)
- the compound results in increased superoxide dismutase activity, in Kidney (PMID 29923317, 32735800)
- the compound results in increased superoxide dismutase activity, in Testis (PMID 29923317)
- the compound results in decreased testosterone biosynthetic process, in Serum (PMID 29923317)
- the compound affects urate biosynthetic process, in Serum (PMID 32735800)
- [the compound affects urate biosynthetic process] which results in decreased abundance of Uric Acid, in Serum (PMID 32735800)
- the compound affects urea metabolic process, in Serum (PMID 32735800)
- [the compound affects urea metabolic process] which results in increased abundance of Urea, in Serum (PMID 32735800)

Compound: tebuconazole (MeSH C087114)
